resveratrol biosynthesis

Organisms with evidence: Polygonum cuspidatum, Hydrangea macrophylla, Humulus lupulus, Piper methysticum, Rheum tataricum, Arachis hypogaea, Picea abies
Source: MetaCyc

Identifier: PWY-84
Pathway class: Stilbene Phytoalexin Biosynthesis; Stilbene Biosynthesis
Linked pathways: (E)-4-coumaroyl-CoA -> phenylpropanoid biosynthesis
Expected taxonomic range: Euphyllophyta

Reactions in order:
1. 2 H+ + (E)-4-coumaroyl-CoA + H2O + 3 malonyl-CoA => 4 coenzyme A + 3 CO2 + p-coumaroyltriacetate (EC 2.3.1.-; RXN-7577)
   enzyme: p-coumaryltriacetic lactone synthase [Polygonum cuspidatum], encoded by PKS2 (A9YWN4)
   enzyme: p-coumaroyltriacetic acid synthase, gene not recorded
   enzyme: p-coumaroyltriacetic acid synthase [Hydrangea macrophylla], encoded by CTAS
2. (E)-4-coumaroyl-CoA + 2 malonyl-CoA + H+ => bis-noryangonin + 2 CO2 + 3 coenzyme A (EC 2.3.1.M47; RXN-7575)
   enzyme: coumaroyl-CoA:malonyl-CoA acyltransferase [Humulus lupulus], encoded by CHS (Q9FEY5)
   enzyme: bis-noryangonin synthase [Humulus lupulus], encoded by CHS2 (Q93V86)
   enzyme: bis-noryangonin synthase, gene not recorded (protein styrylpyrone synthase 2 subunit)
   enzyme: bis-noryangonin synthase [Piper methysticum], encoded by SPS2
3. 3 H+ + (E)-4-coumaroyl-CoA + 3 malonyl-CoA => trans-resveratrol + 4 coenzyme A + 4 CO2 (EC 2.3.1.95; RXN-87)
   enzyme: trihydroxystilbene synthase, gene not recorded
   enzyme: resveratrol synthase, gene not recorded (protein RS subunits); inhibited by p-chloromercuribenzoate
   enzyme: trihydroxystilbene synthase [Rheum tataricum], encoded by STS
   enzyme: trihydroxystilbene synthase [Arachis hypogaea], encoded by RS
   enzyme: trihydroxystilbene synthase [Picea abies], encoded by STS2
4. p-coumaroyltriacetate => p-coumaroyltriacetic acid lactone + H2O (RXN-7578; spontaneous)
   follows step 1

Genes (8): PKS2, CTAS, CHS, CHS2, SPS2, STS, RS, STS2
